A drug

## Properties
  Component: Dextran 40, Glucose

## Efficacy
  Extracorporeal circulation perfusate

## Interactions
  DDI search

This drug is Dextran 40 and glucose.
KEGG drug D04963
Also called: Dextron (TN)

## Classification
  Therapeutic category of drugs in Japan > 3  Agents affecting metabolism > 33  Blood and body fluid agents > 331  Blood substitutes > 3319  Others

## Comment
  Therapeutic category: 3319
  Product: D04963<JP>

## Cross-references
  PubChem: 17398237
